Cyproterone
Homo sapiens, Comparative Toxicogenomics Database, MeSH D003534

Cyproterone results in increased expression of mRNA:
- GREB1, MYBL1, SGK1 (PMID 33405908)

Interactions in context:
- [Cyproterone co-treated with Albuterol] results in decreased expression of CYP19A1 (PMID 17822730)
- Fulvestrant inhibits the reaction [Cyproterone results in increased expression of GREB1 mRNA] (PMID 33405908)
- Fulvestrant inhibits the reaction [Cyproterone results in increased expression of MYBL1 mRNA] (PMID 33405908)
- Fulvestrant inhibits the reaction [Cyproterone results in increased expression of SGK1 mRNA] (PMID 33405908)
